GPR25 G protein-coupled receptor signaling following activation by CXCL17 (Human).
Organism: Homo sapiens
Type: Gene Ontology causal activity model

Steps, upstream to downstream:
1. chemokine activity, enabled by CXCL17 [PMID 39293486]
   occurs in: extracellular region [PMID 23115081]
   part of: lymphocyte chemotaxis [PMID 39293486]
   directly positively regulates (+) step 2 (GPR25 G protein-coupled receptor activity) [PMID 39293486]
2. G protein-coupled receptor activity, enabled by GPR25 [PMID 39293486, PMID 40279398]
   occurs in: plasma membrane [PMID 40279398]
   part of: lymphocyte chemotaxis (part of lymphocyte migration into lymphoid organs (part of chemokine-mediated signaling pathway)) [PMID 40279398]
   indirectly positively regulates (+) step 3 (RHOA G protein activity) [PMID 25274307]
3. G protein activity, enabled by RHOA [PMID 23940119]
   occurs in: cytosol [PMID 1328215]
   part of: Rho protein signal transduction [PMID 23241886, PMID 26529257, PMID 31570889]

Gene products: CXCL17, GPR25, RHOA